Type: protein
Organism: Homo sapiens

Curated causal relations that act on it:
1. clofarabine (chemical) down-regulates the activity of [this protein] by chemical inhibition.
  Evidence (PMID 1707752; Homo sapiens): Effects of 2-Chloro-9-(2-deoxy-2-fluoro-β-d-arabinofuranosyl)adenine on K562 Cellular Metabolism and the Inhibition of Human Ribonucleotide Reductase and DNA Polymerases by Its 5′-Triphosphate.The effect of Cl-F-ara-ATP on human DNA polymerases alpha, beta, and gamma isolated from K562 cells grown in culture was determined and compared with those of Cl-dATP and 9-beta-D-arabinofuranosyl-2-fluoroadenine triphosphate (F-ara-ATP). Cl-F-ara-ATP was a potent inhibitor of DNA polymerase alpha.Cl-F-ara-ATP was not a potent inhibitor of DNA polymerase beta, DNA polymerase gamma, or DNA primase.

Regulated entity: PRIM1
Identifier: P49642
Protein name: DNA primase small subunit